Relations of Homo sapiens LRAT in Recon X, through Pathway Commons
These relations were computed from reaction records, so a cited paper may support only one of the underlying steps.

LRAT catalyses a step that follows the step catalysed by ABCB4 [PMID 1503811, 7912658, 11826283, 14596594, 15474300]; ATP10A [PMID 1503811, 10856717, 11353404, 14596594, 15474300]; CEPT1 [PMID 1503811, 9920938, 10191259, 14596594, 15474300]; CHPT1 [PMID 1503811, 9920938, 14596594, 15474300]; PNPLA4 [PMID 1503811, 14596594, 15474300, 15955102]; PTDSS1 [PMID 1503811, 14596594, 15474300]; RDH10 [PMID 1503811, 12226107, 12372410, 12407145, 14596594, 15258582 and 2 more]; RDH11 [PMID 1503811, 12226107, 12372410, 12407145, 14596594, 15258582 and 2 more]; RDH12 [PMID 1503811, 12226107, 12372410, 12407145, 14596594, 15258582 and 2 more]; RDH14 [PMID 1503811, 12226107, 12372410, 12407145, 14596594, 15258582 and 2 more]; RDH16 [PMID 1503811, 10329026, 12226107, 12534290, 14596594, 15474300]; RDH5 [PMID 1503811, 10329026, 12226107, 12534290, 14596594, 15474300]; RDH8 [PMID 1503811, 12226107, 12372410, 12407145, 14596594, 15258582 and 2 more]; SELENOI [PMID 1503811, 14596594, 15474300].
LRAT catalyses a step that precedes the step catalysed by CLC [PMID 1503811, 9430701, 14596594, 15474300]; LGALS13 [PMID 1503811, 9430701, 14596594, 15474300]; PLA2G4A [PMID 1503811, 9430701, 14596594, 15474300]; PNPLA4 [PMID 1503811, 14596594, 15474300, 15955102].
LRAT controls consumption of 1,2-diacyl-sn-glycero-3-phosphocholine(1+) [PMID 1503811, 9920938, 14596594, 15474300]; retinol [PMID 1503811, 14596594, 15474300].
LRAT controls production of lysophosphatidylcholine [PMID 1503811, 14596594, 15474300].